Hydrogen sulfide biosynthesis in Shewanella baltica (strain OS223)

Class: Sulfur metabolism

Sub-pathway: sulfite from sulfate
Step 1 of 3: Sulfate adenylyltransferase subunit 2, gene cysD (Sbal223_0954), UniProt B8EE60, EC 2.7.7.4
  sulfate + ATP + H(+) = adenosine 5'-phosphosulfate + diphosphate [RHEA:18133]
  Evidence for the pathway: by sequence model
Step 2 of 3: Adenylyl-sulfate kinase, gene cysC (Sbal223_0957), UniProt B8EE63, EC 2.7.1.25
  adenosine 5'-phosphosulfate + ATP = 3'-phosphoadenylyl sulfate + ADP + H(+) [RHEA:24152]
  Evidence for the pathway: by sequence model

Sub-pathway: hydrogen sulfide from sulfite (NADPH route)
Step 1 of 1: Sulfite reductase [NADPH] hemoprotein beta-component, gene cysI (Sbal223_0945), UniProt B8EE51, EC 1.8.1.2
  hydrogen sulfide + 3 NADP(+) + 3 H2O = sulfite + 3 NADPH + 4 H(+) [RHEA:13801]
  Cofactors: siroheme, [4Fe-4S] cluster
  Function: Component of the sulfite reductase complex that catalyzes the 6-electron reduction of sulfite to sulfide. This is one of several activities required for the biosynthesis of L-cysteine from sulfate.
  Evidence for the pathway: by sequence model
